Candidate Drosophila melanogaster genes, from OCR of the figure and alias matching: PolI, cd, NHP2, CkIalpha, Rat1, es, rb, DIP-epsilon, Ran, tap, Nmd3, pre
Candidate Homo sapiens genes, from OCR of the figure and alias matching: POLI, COMP, SNU13, NOP58, NHP2, NOP10, DKC1, UTP4, EMG1, UTP18, UTP6, PWP2, IMP3, IMP4, RMRP, NOB1, RAN, NMD3, LSG1, DRG1

Caption: Genes in the ribosome biogenesis pathway on the microarray in the context of the corresponding KEGG pathway representation are marked in green. Genes marked in red showed the typical temporal trend shown in .
Paper: Transcriptional response to dietary restriction in Drosophila melanogaster. Feifei Ding, et al. J Insect Physiol. ;0:101-106. PMC4177363, F5
Pathway figure: Transcriptional response to dietary restriction in Drosophila melanogaster
